Text mining of the figure suggests these Homo sapiens genes: PALM, CD55, STT3A, DNM2, RNF213, LCP1, SEC24C, HM13, CTNND1, TEX10, NUP188, PRPF40A
Text mining of the figure suggests these Mus musculus genes: pr, Palm, Cd55, Stt3a, Dnm2, Rnf213, Lcp1, Sec24c, Ctnnd1, Tex10, Nup188, Prpf40a

Caption: Functional pathway analysis of glycoproteins overexpressed in PC3-N2. Ingenuity Pathway Analysis (IPA) was employed to functionally map the cell-surface glycoproteins overexpressed in PC3-N2 cells. The network shows the biological functions (Fx) that have been associated with these glycoproteins in the context of disease. “Apoptosis of tumor cell lines” is the top listed function, as determined by the number of overexpressed glycoproteins (highlighted in blue) associated with this activity. Individual proteins with known biochemical activities are highlighted with class-specific shapes (indicated in the legend).
Paper: Targeted Identification of Metastasis-associated Cell-surface Sialoglycoproteins in Prostate Cancer. Lifang Yang, et al. Mol Cell Proteomics. 2011 Jun;10(6):M110.007294. PMC3108840, F6
Pathway figure: Functional pathway analysis of glycoproteins overexpressed in PC3-N2
